menth-8-en-2-ol:NAD+ oxidoreductase
KEGG reaction R06384

Equation:
(1S,2R,4R)-Neoiso-dihydrocarveol + NAD+ <=> (1S,4R)-Iso-dihydrocarvone + NADH + H+

Compounds:
- NAD+ (C00003, C21H28N7O14P2)
- NADH (C00004, C21H29N7O14P2)
- H+ (C00080, H)
- (1S,2R,4R)-Neoiso-dihydrocarveol (C11400, C10H18O)
- (1S,4R)-Iso-dihydrocarvone (C11401, C10H16O)

Substrate-product pairs:
- NAD+ / NADH (RC00001)
- (1S,2R,4R)-Neoiso-dihydrocarveol / (1S,4R)-Iso-dihydrocarvone (RC00154)

Pathways:
- Limonene degradation (map00903)

Enzymes:
- dihydrocarveol dehydrogenase (EC 1.1.1.296)
